Mcat (MGI:MGI:2388651)
GO-CAM causal activity model. Organism: Mus musculus.

Other statements:
- Mcat (located in mitochondrion) [high throughput direct assay: PMID 18614015]